Glycan: (Gal)3 (GlcNAc)4 (Man)3 (Neu5Ac)2
KEGG glycan G03821

## Properties
* Mass: 2386.2
* Composition: (Gal)3 (GlcNAc)4 (Man)3 (Neu5Ac)2

## Cross-references
* CCSD
* GlyTouCan: G94610QX
* JCGGDB: JCGG-STR010483
